IKZF2 (IKAROS family zinc finger 2 (Helios))
Signalling relations curated in SPIKE. Organism: Homo sapiens.

Interacts with: IKZF5 (IP) [PMID 16189514]; IKZF1 (IP) [PMID 16189514]